Pathway figure: Phospholipase D in Modulating the MTOR Signaling Pathway in Polycystic Kidney Disease
Paper: The Role of Phospholipase D in Modulating the MTOR Signaling Pathway in Polycystic Kidney Disease. Yang Liu, et al. PLoS One. 2013;8(8):e73173. PMC3751888, F7

Caption: (A) Elevated PLD activity stimulates the mTORC1, mTORC2 and other relative pathways and promotes cell proliferation in PKD cells. (B) Inhibition of PLD reduces phosphorylation of downstream targets of mTORC1 and mTORC2, and induces autophagy in PKD cells.
